Pathway: menaquinone biosynthesis
Organism: Dinoroseobacter shibae (strain DSM 16493 / NCIMB 14021 / DFL 12)

Class: Quinol/quinone metabolism

Sub-pathway: menaquinol from 1,4-dihydroxy-2-naphthoate
Step 2 of 2: Ubiquinone/menaquinone biosynthesis C-methyltransferase UbiE, gene ubiE (Dshi_3368), UniProt A8LNK7, EC 2.1.1.163, 2.1.1.201
  a 2-demethylmenaquinol + S-adenosyl-L-methionine = a menaquinol + S-adenosyl-L-homocysteine + H(+) [RHEA:42640]
  a 2-methoxy-6-(all-trans-polyprenyl)benzene-1,4-diol + S-adenosyl-L-methionine = a 5-methoxy-2-methyl-3-(all-trans-polyprenyl)benzene-1,4-diol + S-adenosyl-L-homocysteine + H(+) [RHEA:28286]
  Evidence for the pathway: by sequence model
